MNXR185539: reaction in the MetaNetX namespace

Reaction: a (5Z,9Z,12Z)-octadecatrienoyl-containing glycerolipid + 2 FERRICYTOCHROME-B5 + 2 H2O = 2 FERROCYTOCHROME-B5 + O2 + Linoleoyl-[glycerolipid]
Not balanced or not checked.
Compounds:
- a (5Z,9Z,12Z)-octadecatrienoyl-containing glycerolipid (MNXM148746; chebi:88238), C18H29O*, charge 0, SMILES [*]C(=O)CCC/C=C\CC/C=C\C/C=C\CCCCC
- FERRICYTOCHROME-B5 (MNXM726595; seedM:cpd27029), C34H30FeN4O4*, charge -1, SMILES [*][Fe-]123N4C5=CC6=C(C=C)C(C)=C(C=C7C(C)=C(CCC(=O)[O-])C(=[N+]71)[CH+]C1=C(CCC(=O)[O-])C(C)=C(C=C4C(C=C)=C5C)N12)N63
- H2O (WATER; mnx:WATER), H2O, charge 0, SMILES [H]O[H]
- FERROCYTOCHROME-B5 (MNXM726613; seedM:cpd27031), C34H30FeN4O4*, charge -2, SMILES [*][Fe-2]123N4C5=CC6=C(C=C)C(C)=C(C=C7C(C)=C(CCC(=O)[O-])C(=[N+]71)[CH+]C1=C(CCC(=O)[O-])C(C)=C(C=C4C(C=C)=C5C)N12)N63
- O2 (MNXM735438; chebi:15379), O2, charge 0, SMILES O=O
- Linoleoyl-[glycerolipid] (MNXM8846; keggC:C21529), C18H31O*, charge 0, SMILES [*]C(=O)CCCCCCC/C=C\C/C=C\CCCCC

The same reaction in each source database:
- ModelSEED rxn44106: O2 + 2 H+ + 2 FERROCYTOCHROME-B5 + Linoleoyl-groups = 2 H2O + 2 FERRICYTOCHROME-B5 + pinolenoyl-lipid
